Relations of Homo sapiens RABL3 in Comparative Toxicogenomics Database, through Pathway Commons
This database curates links between chemicals and genes. Its gene-to-gene pairs are inferred by rule, often only because both genes are linked to the same chemical, so the cited papers may not show a direct effect.

RABL3 has its state changed by ABCC1 [PMID 12018890, 23052202, 26598702]; AQP9 [PMID 15336539, 16968895, 19100828, 23563754, 25953102, 26598702]; CSF3 [PMID 22940758, 26598702]; SLC2A1 [PMID 17064664, 26598702].
RABL3 is affected by Arsenic Trioxide [PMID 26598702]; CGP 52608 [PMID 28238834]; Lactic Acid [PMID 30851411]; aristolochic acid A [PMID 33212167]; atrazine [PMID 22378314]; butanal [PMID 26079696]; cisplatin [PMID 27392435]; copper(II) sulfate [PMID 19549813]; cylindrospermopsin [PMID 24921660]; dicrotophos [PMID 28302478]; doxorubicin [PMID 29803840]; formaldehyde [PMID 23649840]; methyl methanesulfonate [PMID 23649840]; methylarsonous acid [PMID 23487506]; methylmercury chloride [PMID 20864626, 28001369]; paracetamol [PMID 29067470, 33387578]; silicon dioxide [PMID 23806026]; sunitinib [PMID 31533062]; thimerosal [PMID 27188386]; urethane [PMID 28818685]; valproic acid [PMID 19136453, 21427059, 23179753, 28001369].
RABL3 is in a complex with RORA.